Complex: CCDC22-COMMD1-CUL2 complex
Species: Homo sapiens
Database: CORUM
Description: It is demonstrated that all COMMD proteins bind to CCDC22. COMMD1 binds preferentially to Cul2, whereas COMMD8 binds better to Cul1 and Cul3. These data suggested that despite the ability of COMMDs, CCDC22, and Cullin to form a triple complex, none of them seems to play a scaffold role. The high level of CCDC22 expression observed in the immune system, particularly in myeloid and T cells, suggests an important immunological role, in keeping with the NFkappaB regulatory function. The involvement of CCDC22 and COMMD8 in the ubiquitination of IkappaB represents a novel aspect in the regulation of this critical pathway that might be amenable to therapeutic manipulation.
Synonyms: CCDC22-MURR1-CUL2 complex
Functions: protein ubiquitination
Disease: CCDC22 is a factor recently implicated in X-linked intellectual disability (XLID). COMMD1 deficiency results in defective copper homeostasis (PMID:25355947).
Cell line: HEK 293 cells
Purification: coimmunoprecipitation
Reference: PMID 23563313

Subunits (3):
- CCDC22 (CCC complex scaffolding subunit CCDC22): Coiled-coil domain-containing protein 22
- COMMD1 (copper metabolism domain containing 1): COMM domain-containing protein 1
- CUL2 (cullin 2): Cullin-2
